Organism: Xanthomonas citri pv. citri (strain 306)

Member: Fructose-1,6-bisphosphatase class 1, gene fbp (XAC0124), UniProt Q8PR42, EC 3.1.3.11
  beta-D-fructose 1,6-bisphosphate + H2O = beta-D-fructose 6-phosphate + phosphate [RHEA:11064]
  Cofactors: Mg(2+)
  Location: Cytoplasm
  Evidence for the pathway: by sequence model
Member: Glucose-6-phosphate isomerase, gene pgi (XAC1788), UniProt P0A0T0, EC 5.3.1.9
  alpha-D-glucose 6-phosphate = beta-D-fructose 6-phosphate [RHEA:11816]
  Location: Cytoplasm
  Evidence for the pathway: by sequence model
Member: Triosephosphate isomerase, gene tpiA (XAC2707), UniProt Q8PJ38, EC 5.3.1.1
  D-glyceraldehyde 3-phosphate = dihydroxyacetone phosphate [RHEA:18585]
  Location: Cytoplasm
  Evidence for the pathway: by sequence model

Pathway: gluconeogenesis (carbohydrate biosynthesis) in Xanthomonas citri pv. citri (strain 306).
